GMP biosynthesis in Bacillus cereus (strain G9842)

Class: Purine metabolism

Sub-pathway: GMP from XMP (L-Gln route)
Step 1 of 1: GMP synthase [glutamine-hydrolyzing], gene guaA (BCG9842_B5024), UniProt B7IUT1, EC 6.3.5.2
  XMP + L-glutamine + ATP + H2O = GMP + L-glutamate + AMP + diphosphate + 2 H(+) [RHEA:11680]
  Function: Catalyzes the synthesis of GMP from XMP.
  Evidence for the pathway: by sequence model
